4'-bromoflavone
Homo sapiens, Comparative Toxicogenomics Database, MeSH C117304

4'-bromoflavone results in increased expression of mRNA:
- CYP1A1 (PMID 8866830)

4'-bromoflavone affects the localization of protein:
- NFE2L2 (PMID 23035985)

4'-bromoflavone results in increased activity of protein:
- NQO1 (PMID 17876041)
